Organism: Bos taurus
Type: enzyme
General function: Involved in nucleic acid binding

Associated metabolites:
trans-Aconitic acid; Zinc

Protein: RP9 protein (gene RP9, UniProt A7E3C9, BMDBP01765)